Coenzyme A biosynthesis in Cupriavidus metallidurans (strain ATCC 43123 / DSM 2839 / NBRC 102507 / CH34) (Ralstonia metallidurans)

Class: Cofactor biosynthesis

Sub-pathway: CoA from (R)-pantothenate
Step 1 of 5: Type III pantothenate kinase, gene coaX (Rmet_0074), UniProt Q1LSB6, EC 2.7.1.33
  (R)-pantothenate + ATP = (R)-4'-phosphopantothenate + ADP + H(+) [RHEA:16373]
  Cofactors: NH4(+), K(+)
  Location: Cytoplasm
  Evidence for the pathway: by sequence model
Step 4 of 5: Phosphopantetheine adenylyltransferase, gene coaD (Rmet_0285), UniProt Q1LRQ5, EC 2.7.7.3
  (R)-4'-phosphopantetheine + ATP + H(+) = 3'-dephospho-CoA + diphosphate [RHEA:19801]
  Cofactors: Mg(2+)
  Location: Cytoplasm
  Function: Reversibly transfers an adenylyl group from ATP to 4'-phosphopantetheine, yielding dephospho-CoA (dPCoA) and pyrophosphate.
  Evidence for the pathway: by sequence model
